Aflatoxin biosynthesis in Crypthecodinium cohnii
Subsystem of Berzins2022 - Crypthecodinium cohnii medium scale model (BioModels MODEL2112300001), a genome-scale metabolic model of Crypthecodinium cohnii. It holds 1 reaction.

- ATP + Acetyl-CoA + HCO3- <=> ADP + Orthophosphate + Malonyl-CoA in the cytoplasm. Acetyl-CoA carboxylase (EC 6.4.1.2), no gene assigned. Included by getKEGGModelForOrganism (using HMMs)